Organism: Homo sapiens
Source: CORUM
Cell line: Jurkat cells
Purification: coimmunoprecipitation
Reference: PMID 7629168

Subunits (4):
- GRB2 (growth factor receptor bound protein 2): Growth factor receptor-bound protein 2
- PLCG1 (phospholipase C gamma 1): 1-phosphatidylinositol 4,5-bisphosphate phosphodiesterase gamma-1
- SOS1 (SOS Ras/Rac guanine nucleotide exchange factor 1): Son of sevenless homolog 1
- ZAP70 (zeta chain of T cell receptor associated protein kinase 70): Tyrosine-protein kinase ZAP-70

Complex: GRB2-p36/p38-PLCG1-SOS1-ZAP70 complex
One other subunit of the complex was found in the analysis, which has not been further characterized: p36/p38.
Functions: T cell receptor signaling pathway
